SOCS3: innate immunity interactions
Curated in InnateDB. Organism: Homo sapiens.

- APP physically associates with SOCS3 (physical association; SOCS3 RNA). protein array, PMID 21832049
- ELAVL1 physically associates with SOCS3 mRNA (physical association; SOCS3 RNA). chromatin immunoprecipitation assay, epithelial cell, colorectal adenocarcinoma cell line, PMID 23686487